Reaction: L-histidine (MNXM1107769) = (+)-pilocarpine (MNXM30120)
Not balanced or not checked.
Compounds:
- L-histidine (MNXM1107769; chebi:57595), C6H9N3O2, charge 0, SMILES [NH3+][C@@H](CC1=CNC=N1)C(=O)[O-]
- (+)-pilocarpine (MNXM30120; chebi:8207), C11H16N2O2, charge 0, SMILES CC[C@@H]1C(=O)OC[C@@H]1CC1=CN=CN1C

The same reaction in each source database:
- KEGG: L-Histidine <=> Pilocarpine
- ModelSEED: L-Histidine = Pilocarpine

Names: R08413

Source identifiers: KEGG R08413, ModelSEED rxn12063
MetaNetX MNXR111958
